Cinnavalininate (cpd03351) in ModelSEED biochemistry

formula C14H6N2O6, charge -2, mass 298.0; SMILES Nc1c(C(=O)[O-])c2nc3c(C(=O)[O-])cccc3oc-2cc1=O; InChIKey FSBKJYLVDRVPTK-UHFFFAOYSA-L

Synonyms: 2-amino-3-oxo-3H-phenoxazine-1,9-dicarboxylate; Cinnabarinic acid; cinnabarinate; cinnabarinic acid

KEGG C05640; MetaCyc CPD-16175

Formed in:
- 3 O2 + 2 3-Hydroxyanthranilate => 3 H2O2 + Cinnavalininate (rxn01932, EC 1.11.1.6)
- 2 O2 + 2 3-Hydroxyanthranilate => 2 H2O2 + 2 H+ + Cinnavalininate (rxn06212, EC 1.11.1.6)
- 4 O2 + 2 3-Hydroxyanthranilate => 2 H2O2 + 2 H+ + 2 O2- + Cinnavalininate (rxn11962, EC 1.11.1.21, 1.11.1.6)